Left side:
- apo-[BtrI ACP]: GENERIC:13740; reactive part L-serine residue (CHEBI:29999)
- CoA [coenzyme A(4−)]: CHEBI:57287; formula C21H32N7O16P3S, charge -4; SMILES CC(C)(COP(=O)([O-])OP(=O)([O-])OC[C@H]1O[C@@H](n2cnc3c(N)ncnc32)[C@H](O)[C@@H]1OP(=O)([O-])[O-])[C@@H](O)C(=O)NCCC(=O)NCCS
Right side:
- holo-[BtrI ACP]: GENERIC:13741; reactive part O-(pantetheine-4'-phosphoryl)-L-serine residue (CHEBI:64479)
- adenosine 3',5'-bisphosphate [adenosine 3',5'-bismonophosphate(4−)]: CHEBI:58343; formula C10H11N5O10P2, charge -4; SMILES Nc1ncnc2c1ncn2[C@@H]1O[C@H](COP(=O)([O-])[O-])[C@@H](OP(=O)([O-])[O-])[C@H]1O
- H(+) [hydron]: CHEBI:15378; formula H, charge 1; SMILES [H+]
Reaction SMILES (left to right): *N[C@@H](CO)C(*)=O.CC(C)(COP(=O)([O-])OP(=O)([O-])OC[C@H]1O[C@@H](N2C=NC3=C2N=CN=C3N)[C@H](O)[C@@H]1OP(=O)([O-])[O-])[C@@H](O)C(=O)NCCC(=O)NCCS>>*N[C@@H](COP(=O)([O-])OCC(C)(C)[C@@H](O)C(=O)NCCC(=O)NCCS)C(*)=O.NC1=NC=NC2=C1N=CN2[C@@H]1O[C@H](COP(=O)([O-])[O-])[C@@H](OP(=O)([O-])[O-])[C@H]1O.[H+]
Status: approved, chemically balanced.

Literature: PMID:15975512

These participants make up RHEA:53968: apo-[BtrI ACP] + CoA = holo-[BtrI ACP] + adenosine 3',5'-bisphosphate + H(+)
Gene Ontology function: GO:0008897 holo-[acyl-carrier-protein] synthase activity
Specific form of: apo-[ACP] + CoA = holo-[ACP] + adenosine 3',5'-bisphosphate + H(+) (RHEA:12068)
